MNXR100797: Alpha-L-iduronidase, lysosomal

Reaction: Heparan sulfate, degradation product 4 (MNXM11772) + H2O (WATER) = Heparan sulfate, degradation product 5 (MNXM11773) + aldehydo-L-iduronate (MNXM727431)
Not balanced or not checked.

The same reaction in each source database:
- BiGG IDOAASE1ly (Alpha-L-iduronidase, lysosomal): Heparan sulfate, degradation product 5 + L-Iduronate = H2O H2O + Heparan sulfate, degradation product 4
